Pathway: dTTP biosynthesis
Organism: Aliivibrio fischeri (strain ATCC 700601 / ES114) (Vibrio fischeri)

Class: Pyrimidine metabolism

Member: Thymidylate synthase, gene thyA (VF_0460), UniProt Q5E7P1, EC 2.1.1.45
  dUMP + (6R)-5,10-methylene-5,6,7,8-tetrahydrofolate = 7,8-dihydrofolate + dTMP [RHEA:12104]
  Location: Cytoplasm
  Function: Catalyzes the reductive methylation of 2'-deoxyuridine-5'-monophosphate (dUMP) to 2'-deoxythymidine-5'-monophosphate (dTMP) while utilizing 5,10-methylenetetrahydrofolate (mTHF) as the methyl donor and reductant in the reaction, yielding dihydrofolate (DHF) as a by-product. This enzymatic reaction provides an intracellular de novo source of dTMP, an essential precursor for DNA biosynthesis.
  Evidence for the pathway: by sequence model
